# MalR regulon

Organism: Shewanella denitrificans OS217
Source: RegPrecise 3
Regulator type: Transcription factor
Regulation mode: repressor
Size: 10 genes in 5 operons
Method: comparative genomics reconstruction; positions are relative to the first gene's start codon

Regulated operons:
- malZ-glcP. Sites: TATGCATACGTATTCAAT at -292 (score 6.1); TTTGCATACGTATGCAGT at -143 (score 6.2). Genes: malZ (Sden_2028): Maltodextrin glucosidase (EC 3.2.1.20); glcP (Sden_2027): Predicted glucose transporter in maltodextrin utilization gene cluster.
- omp(Mal)-trpH-susA-amy2. Sites: ACTGCATACGTATGCAAA at -354 (score 6.2); ATTGAATACGTATGCATA at -205 (score 6.1). Genes: omp(Mal) (Sden_2029): Predicted maltose-specific TonB-dependent receptor; trpH (Sden_2030): Tryptophan halogenase; susA (Sden_2031): Neopullulanase (EC 3.2.1.135); amy2 (Sden_2032): Alpha-amylase (EC 3.2.1.1).
- malT-cga. Site: GATGAATACGTATGTAGT at -294 (score 5.6). Genes: malT (Sden_2003): Predicted maltose transporter MalT; cga (Sden_2004): Glucoamylase (EC 3.2.1.3).
- amyA. Site: TATGCATACGTATTCATA at -112 (score 6). Genes: amyA (Sden_1800): Cytoplasmic alpha-amylase (EC 3.2.1.1).
- susB. Site: CCTGAATACGTATGTAGT at -100 (score 5.7). Genes: susB (Sden_2002): Alpha-glucosidase (EC 3.2.1.20).

Biological process: Maltodextrin utilization
Effector: Maltose
Regulator family: LacI
Regulator locus tag: Sden_1820
Regulog: MalR - Shewanellaceae
